mu-type opioid receptor
KEGG ortholog K04215
Symbol: OPRM1

[Pathways]
Neuroactive ligand-receptor interaction (map04080)
Hormone signaling (map04081)
Neuroactive ligand signaling (map04082)
Estrogen signaling pathway (map04915)
Morphine addiction (map05032)

[Functional classification]
KEGG Orthology (KO) > Brite Hierarchies > Protein families: signaling and cellular processes > G protein-coupled receptors
G protein-coupled receptors > Rhodopsin family > Peptide > Opioid

[Genes in model organisms]
Homo sapiens (human): OPRM1
Mus musculus (house mouse): Oprm1
Rattus norvegicus (rat): Oprm1
Danio rerio (zebrafish): oprm1

[Cross-references]
GO: 0038047
TC: 9.A.14.13.18

[References]
Mestek A et al. The human mu opioid receptor: modulation of functional desensitization by calcium/calmodulin-dependent protein kinase and protein kinase C. J Neurosci 15:2396-406 (1995) PMID:7891175
